MNXR206085: reaction in the MetaNetX namespace

Reaction: menaquinone-10 (MNXM19276) [side 1] = menaquinone-10 (MNXM19276) [side 2]
Mass and charge balanced. Transport between compartments.
Compounds:
- menaquinone-10 (MNXM19276; metacycM:CPD-9719), C61H88O2, charge 0, SMILES CC(C)=CCC/C(C)=C/CC/C(C)=C/CC/C(C)=C/CC/C(C)=C/CC/C(C)=C/CC/C(C)=C/CC/C(C)=C/CC/C(C)=C/CC/C(C)=C/CC1=C(C)C(=O)C2=C(C=CC=C2)C1=O

The same reaction in each source database:
- VMH MK10t: Menaquinone-10 [cytosol] => Menaquinone-10 [extracellular]
